Organism: Metabacillus indicus (Bacillus indicus)

Member: 4,4'-diapolycopen-4-al dehydrogenase, gene crtNc, UniProt P0DPE9, EC 1.2.99.10
  all-trans-4,4'-diapolycopen-4-al + A + H2O = all-trans-4,4'-diapolycopen-4-oate + AH2 + H(+) [RHEA:44716] PMID:25326460
  Evidence for the pathway: curator inference

Pathway: Carotenoid biosynthesis in Metabacillus indicus (Bacillus indicus).
